Left side:
- (2S)-2-[(E)-{[(2R,3S,4R,5R)-2,3,4,5-tetrahydroxyoxan-2-yl]methylidene}amino]propanoate: CHEBI:228148; formula C9H14NO7, charge -1; SMILES C[C@H](/N=C/[C@@]1(O)OC[C@@H](O)[C@@H](O)[C@@H]1O)C(=O)[O-]
- H2O [water]: CHEBI:15377; formula H2O, charge 0; SMILES O
- H(+) [hydron]: CHEBI:15378; formula H, charge 1; SMILES [H+]
Right side:
- 2-dehydro-D-glucose [2-dehydro-D-glucopyranose]: CHEBI:16609; formula C6H10O6, charge 0; SMILES O=C1C(O)O[C@H](CO)[C@@H](O)[C@@H]1O
- L-alanine [L-alanine zwitterion]: CHEBI:57972; formula C3H7NO2, charge 0; SMILES C[C@H]([NH3+])C(=O)[O-]
Reaction SMILES (left to right): C[C@H](/N=C/[C@@]1(O)OC[C@@H](O)[C@@H](O)[C@@H]1O)C(=O)[O-].[H]O[H].[H+]>>O=C1C(O)O[C@H](CO)[C@@H](O)[C@@H]1O.C[C@H]([NH3+])C(=O)[O-]
Status: approved, chemically balanced.

Literature: PMID:14568004

These participants make up RHEA:77827: (2S)-2-[(E)-{[(2R,3S,4R,5R)-2,3,4,5-tetrahydroxyoxan-2-yl]methylidene}amino]propanoate + H2O + H(+) = 2-dehydro-D-glucose + L-alanine
Comment: RHEA:77827 part of RHEA:77819 This reaction may occur spontaneously. Published in: Horiuchi, T., Kurokawa, T. and Saito, N. Purification and properties of fructosyl-amino acid oxidase from Corynebacterium sp. 2-4-1. Agr Biol Chem Tokyo 53 (1989) 103–110. DOI: 10.1080/00021369.1989.10869245
Specific form of: an (E)-{[(2R,3S,4R,5R)-2,3,4,5-tetrahydroxyoxan-2-yl]methylidene}amine + H2O + H(+) = an aliphatic amine + 2-dehydro-D-glucose (RHEA:77795)
